MNXR161755: Phospholipid: diacylglycerol acyltransferase (14:0/16:1(9Z)/16:0)

Reaction: 1,2-Diacyl-sn-glycerol(14:0/16:1(9Z)) (MNXM1091499) + Phosphatidylethanolamine(14:0/16:0) (MNXM1093835) = Triacylglycerol (14:0/16:1(9Z)/16:0) (MNXM1094159) + 1-tetradecanoyl-sn-glycero-3-phosphoethanolamine (MNXM1369092)
Not balanced or not checked.
Compounds:
- 1,2-Diacyl-sn-glycerol(14:0/16:1(9Z)) (MNXM1091499; biggM:12dgr1401619Z)
- Phosphatidylethanolamine(14:0/16:0) (MNXM1093835; biggM:pe140160)
- Triacylglycerol (14:0/16:1(9Z)/16:0) (MNXM1094159; biggM:tag1401619Z160)
- 1-tetradecanoyl-sn-glycero-3-phosphoethanolamine (MNXM1369092; chebi:84299), C19H40NO7P, charge 0, SMILES CCCCCCCCCCCCCC(=O)OC[C@@H](O)COP(=O)([O-])OCC[NH3+]

The same reaction in each source database:
- BiGG PLDAGAT_MYRS_HDE_PALM_PE_9_c (Phospholipid: diacylglycerol acyltransferase (14:0/16:1(9Z)/16:0)): 1-Acyl-sn-glycero-3-phosphoethanolamine (n-C14:0) + Triacylglycerol (14:0/16:1(9Z)/16:0) = 1,2-Diacyl-sn-glycerol(14:0/16:1(9Z)) + Phosphatidylethanolamine(14:0/16:0)
